Sarma2012 - Interaction topologies of MAPK cascade (M2_K1_USEQ_short_duration_signal) (BioModels MODEL1204280010)

Publication: PMID 22748295

Sarma2012 - Interaction topologies of MAPK cascade (M2_K1_USEQ_short_duration_signal)
The paper presents the various interaction topologies between the kinases and phosphatases of MAPK cascade. They are represented as M1, M2, M3 and M4. The kinases of the cascades are MKKK, MKK and MK, and Phos1, Phos2 and Phos3 are phosphatases of the system. All three kinases in a M1 type network have specific phosphatases Phos1, Phos2 and Phos3 for the dephosphorylation process. In a M2 type system, kinases MKKK and MKK are dephosphorylated by Phos1 and MK is dephosphorylated by Phos2. The architecture of system like M3 is such that MKKK gets dephosphorylated by Phos1, whereas Phos2 dephosphorylates both MKK and MK. Finally, the MAPK cascade exhibiting more complex design of interaction such as M4 is such that MKKK and MKK are dephosphorylated by Phos1 whereas MKK and MK are dephosphorylated by Phos2. In addition, as it is plausible that the kinases can sequester their respective phosphatases by binding to them, this is considered in the design of the systems (PSEQ-sequestrated system; USEQ-Unsequestrated system). The robustness of different interaction designs of the systems is checked, considering both MichaelisMenten type kinetics (K1) and elementary mass action kinetics (K2). In the living systems, the MAPK cascade transmit both short and long duration signals where short duration signals trigger proliferation and long duration signals trigger cell differentiation. These signal variants are considered to interpret the systems behaviour. It is also tested how the robustness and signal response behaviour of K2 models are affected when K2 assumes quasi steady state (QSS). The combinations of the above variants resulted in 40 models (MODEL1204280001-40). All these 40 models are available from BioModels Database .
Models that correspond to type M4 with mass-action kinetics K2, in four condition 1) USEQ [ MODEL1204280020 - M4_K2_USEQ], 2) PSEQ [ MODEL1204280024 - M4_K2_PSEQ], 3) QSS_USEQ [ MODEL1204280036 - M4_K2_QSS_USEQ] and 4) QSS_PSEQ [ MODEL1204280040 - M4_K2_QSS_PSEQ] are available from the curated branch. The remaining 36 models can be accessed from the non-curated branch.
This model [ MODEL1204280010 - M2_K1_USEQ_short_duration_signal] correspond to type M2 with MichaelisMenton type kinetics K1, in short_duration_signal and USEQ (Unsequestrated ) condition. This model can accessed from the non-curated branch of BioModels Database .
This model is described in the article:
Different designs of kinase-phosphatase interactions and phosphatase sequestration shapes the robustness and signal flow in the MAPK cascade.
Sarma U, Ghosh I.
BMC Syst Biol. 2012 Jul 2;6(1):82.
Abstract:
ABSTRACT:
BACKGROUND: The three layer mitogen activated protein kinase (MAPK) signaling cascade exhibits different designs of interactions between its kinases and phosphatases. While the sequential interactions between the three kinases of the cascade are tightly preserved, the phosphatases of the cascade, such as MKP3 and PP2A, exhibit relatively diverse interactions with their substrate kinases. Additionally, the kinases of the MAPK cascade can also sequester their phosphatases. Thus, each topologically distinct interaction design of kinases and phosphatases could exhibit unique signal processing characteristics, and the presence of phosphatase sequestration may lead to further fine tuning of the propagated signal. RESULTS:
We have built four models of the MAPK cascade, each model with identical kinase-kinase interactions but unique kinases-phosphatases interactions. Our simulations unravelled that MAPK cascade's robustness to external perturbations is a function of nature of interaction between its kinases and phosphatases. The cascade's output robustness was enhanced when phosphatases were sequestrated by their target kinases. We uncovered a novel implicit/hidden negative feedback loop from the phosphatase MKP3 to its upstream kinase Raf-1, in a cascade resembling the B cell MAPK cascade. Notably, strength of the feedback loop was reciprocal to the strength of phosphatases' sequestration and stronger sequestration abolished the feedback loop completely. An experimental method to verify the presence of the feedback loop is also proposed. We further showed, when the models were activated by transient signal, memory (total time taken by the cascade output to reach its unstimulated level after removal of signal) of a cascade was determined by the specific designs of interaction among its kinases and phosphatases. CONCLUSIONS:
Differences in interaction designs among the kinases and phosphatases can differentially shape the robustness and signal response behaviour of the MAPK cascade and phosphatase sequestration dramatically enhances the robustness to perturbations in each of the cascade. An implicit negative feedback loop was uncovered from our analysis and we found that strength of the negative feedback loop is reciprocally related to the strength of phosphatase sequestration. Duration of output phosphorylation in response to a transient signal was also found to be determined by the individual cascade's kinase-phosphatase interaction design.

Compartments: compartment (size 1)

Species
- MKKK: symbol species_1; initial 300
- MKKK_P: symbol species_2; initial 0
- MKK: symbol species_3; initial 1200
- MKK_P: symbol species_4; initial 0
- MKK_PP: symbol species_5; initial 0
- MK: symbol species_6; initial 1200
- MK_P: symbol species_7; initial 0
- MK_PP: symbol species_8; initial 0
- P1: symbol species_9; initial 100
- P3: symbol species_11; initial 200
- Sig: symbol species_10; initial 10

Reactions
1. 1: MKKK => MKKK_P
   modifiers: Sig (raises the rate), MKKK
   rate = compartment_1 * function_1(species_1, parameter_1, species_10, k1)
   with k1 = 0.2
2. 2: MKKK_P => MKKK
   modifiers: P1 (raises the rate), MKK, MKK_P (lowers the rate), MK_PP (lowers the rate), MKKK, MKKK_P
   rate = compartment_1 * function_2(species_2, parameter_2, k2, species_9, species_3, species_4, species_8, species_1, parameter_11, parameter_5, parameter_6)
   with k2 = 0.01
3. 3: MKK => MKK_P
   modifiers: MKKK_P (raises the rate), MKK_P, MKK
   rate = compartment_1 * function_3(k3, species_2, species_3, parameter_3, species_4, parameter_4)
   with k3 = 0.1
4. 4: MKK_P => MKK_PP
   modifiers: MKKK_P (raises the rate), MKK (lowers the rate), MKK_P
   rate = compartment_1 * function_4(k4, species_2, species_4, parameter_4, species_3, parameter_3)
   with k4 = 0.1
5. 5: MKK_PP => MKK_P
   modifiers: MKK_P, MKK, MKKK_P (lowers the rate), P1 (raises the rate), MKKK, MKK_PP
   rate = compartment_1 * function_5(k5, species_5, parameter_5, species_4, species_3, species_2, species_9, parameter_2, species_1, parameter_11, parameter_6)
   with k5 = 0.1
6. 6: MKK_P => MKK
   modifiers: MKK_PP (lowers the rate), MKK, MKKK_P (lowers the rate), P1 (raises the rate), MKKK, MKK_P
   rate = compartment_1 * function_6(k6, species_4, parameter_6, species_5, species_3, species_2, species_9, parameter_2, species_1, parameter_11, parameter_5)
   with k6 = 0.1
7. 7: MK => MK_P
   modifiers: MKK_PP (raises the rate), MK_P, MK
   rate = compartment_1 * function_7(k7, species_5, species_6, parameter_7, species_7, parameter_8)
   with k7 = 0.1
8. 8: MK_P => MK_PP
   modifiers: MKK_PP (raises the rate), MK (lowers the rate), MK_P
   rate = compartment_1 * function_8(k7, species_5, species_7, parameter_8, species_6, parameter_7)
   with k7 = 0.1
9. 9: MK_PP => MK_P
   modifiers: MK_P, MK, P3 (raises the rate), MK_PP
   rate = compartment_1 * function_9(k9, species_8, parameter_9, species_7, species_6, species_11, parameter_10, parameter_12)
   with k9 = 0.1
10. 10: MK_P => MK
   modifiers: MK_PP (lowers the rate), MK, P3 (raises the rate), MK_P
   rate = compartment_1 * function_10(k10, species_7, parameter_10, species_8, species_6, species_11, parameter_9, parameter_12)
   with k10 = 0.1

Functions
- function_10(k10, MK_P, K10, MK_PP, MK, P3, K9, Kse2) = k10 * P3 * MK_P / K10 / (1 + MK_PP / K9 + MK_P / K10 + MK / Kse2)
- function_1(MKKK, K1, Sig, k1) = Sig * k1 * MKKK / (K1 + MKKK)
- function_2(MKKK_P, K2, k2, P1, MKK, MKK_P, MKK_PP, MKKK, Kse1, K5, K6) = k2 * P1 * MKKK_P / K2 / (1 + MKKK_P / K2 + MKKK / Kse1 + MKK / Kse1 + MKK_P / K6 + MKK_PP / K5)
- function_3(k3, MKKK_P, MKK, K3, MKK_P, K4) = k3 * MKKK_P * MKK / K3 / (1 + MKK / K3 + MKK_P / K4)
- function_4(k4, MKKK_P, MKK_P, K4, MKK, K3) = k4 * MKKK_P * MKK_P / K4 / (1 + MKK / K3 + MKK_P / K4)
- function_5(k5, MKK_PP, K5, MKK_P, MKK, MKKK_P, P1, K2, MKKK, Kse1, K6) = k5 * P1 * MKK_PP / K5 / (1 + MKKK_P / K2 + MKKK / Kse1 + MKK_PP / K5 + MKK_P / K6 + MKK / Kse1)
- function_6(k6, MKK_P, K6, MKK_PP, MKK, MKKK_P, P1, K2, MKKK, Kse1, K5) = k6 * P1 * MKK_P / K6 / (1 + MKKK_P / K2 + MKKK / Kse1 + MKK_PP / K5 + MKK_P / K6 + MKK / Kse1)
- function_7(k7, MKK_PP, MK, K7, MK_P, K8) = k7 * MKK_PP * MK / K7 / (1 + MK / K7 + MK_P / K8)
- function_8(k7, MKK_PP, MK_P, K8, MK, K7) = k7 * MKK_PP * MK_P / K8 / (1 + MK / K7 + MK_P / K8)
- function_9(k9, MK_PP, K9, MK_P, MK, P3, K10, Kse2) = k9 * P3 * MK_PP / K9 / (1 + MK_PP / K9 + MK_P / K10 + MK / Kse2)

Parameters
parameter_1 (K1) = 30; parameter_2 (K2) = 30; parameter_3 (K3) = 30; parameter_4 (K4) = 30; parameter_5 (K5) = 30; parameter_6 (K6) = 30; parameter_7 (K7) = 30; parameter_8 (K8) = 30; parameter_9 (K9) = 30; parameter_10 (K10) = 30; parameter_11 (Kse1) = 3e+51; parameter_12 (Kse2) = 3e+51

Events
- event_1: when time > 600, set species_10 = 0